A KEGG ortholog group

Pathways
Nitrogen metabolism (map00910)
ABC transporters (map02010)

Modules
Nitrate assimilation (M00615)

Functional classification
KEGG Orthology (KO) > Brite Hierarchies > Protein families: signaling and cellular processes > Transporters
Transporters > ABC transporters, prokaryotic type > Mineral and organic ion transporters > Nitrate/nitrite transporter

The ortholog described above: nitrate/nitrite transport system permease protein
KEGG ortholog K15577
Symbol: nrtB, nasE, cynB

Genes in model organisms
Synechocystis sp. PCC 6803: nrtB

Cross-references
COG: COG0600
GO: 0015112
TC: 3.A.1.16.1 3.A.1.16.2 3.A.1.16.4

References
Maeda S and Omata T. Substrate-binding lipoprotein of the cyanobacterium Synechococcus sp. strain PCC 7942 involved in the transport of nitrate and nitrite. J Biol Chem 272:3036-41 (1997) PMID:9006953
Omata T et al. Identification and characterization of a gene cluster involved in nitrate transport in the cyanobacterium Synechococcus sp. PCC7942. Mol Gen Genet 236:193-202 (1993) PMID:8437564
Frias JE et al. Nitrate assimilation gene cluster from the heterocyst-forming cyanobacterium Anabaena sp. strain PCC 7120. J Bacteriol 179:477-86 (1997) PMID:8990301
